GPER1
Organism: Homo sapiens
Identifier: Q99527
Protein name: G protein-coupled estrogen receptor 1

Regulation collected from pathway and interaction resources:
1. Signalling regulators without a cited paper, each acts on GPER1: CYP19A1, HSD17B1 [CellChatDB, CellPhoneDB]
2. Signalling regulators without a cited paper, each inhibits GPER1: FN1 [Wang]
3. E2F4 (Transcription factor E2F4) regulates transcription of GPER1 [HTRIdb; PMID 17531812]
4. RUNX2 (Runt-related transcription factor 2) induces transcription of GPER1 [ExTRI, NTNU.Curated; PMID 18625716]
5. TFAP2C (Transcription factor AP-2 gamma) induces transcription of GPER1 [ExTRI, GEREDB, NTNU.Curated, PAZAR, DoRothEA confidence D; PMID 17875680]
6. hsa-miR-195-5p targets the mRNA of GPER1 [miRTarBase; PMID 31545414]
7. 5757 acts on GPER1 [Guide2Pharma; PMID 15539556, 15705806]

Intercellular roles and location: cell surface, extracellular, intracellular, plasma membrane, plasma membrane transmembrane, receptor, transmembrane